EC 3.3.2.6: leukotriene-A4 hydrolase (BRENDA) (part 3 of 7)
Reaction: leukotriene A4 + H2O = leukotriene B4

Sun, Z.; Sood, S.; Li, N.; Ramji, D.; Yang, P.; Newman, R.A.; Yang, C.S.; Chen, X. Involvement of the 5-lipoxygenase/leukotriene A4 hydrolase pathway in 7,12-dimethylbenz[a]anthracene (DMBA)-induced oral carcinogenesis in hamster cheek pouch, and inhibition of carcinogenesis by its inhibitors (2006), Carcinogenesis, 27, 1902-1908.
Organisms: Cricetulus sp.
Natural substrates and products: (7E,9E,11Z,14Z)-(5S,6S)-5,6-epoxyicosa-7,9,11,14-tetraenoate + H2O -> (6Z,8E,10E,14Z)-(5S,12R)-5,12-dihydroxyicosa-6,8,10,14-tetraenoate
Inhibitors (-): bestatin; SA6541
Source tissue: cheek pouch; squamous epithelium (squamous epithelium of hamster oral mucosa)
Application: medicine (the 5-Lox/LTA4H pathway is involved in 7,12-dimethylbenz[alpha]anthracene induced oral carcinogenesis and may be targeted for chemoprevention of oral cancer)
Names used: leukotriene-A4 hydrolase; LTA4H

Arguello, M.; Paz, S.; Hernandez, E.; Corriveau-Bourque, C.; Fawaz, L.M.; Hiscott, J.; Lin, R. Leukotriene A4 hydrolase expression in PEL cells is regulated at the transcriptional level and leads to increased leukotriene B4 production (2006), J. Immunol., 176, 7051-7061.
Organisms: Homo sapiens
Natural substrates and products: (7E,9E,11Z,14Z)-(5S,6S)-5,6-epoxyicosa-7,9,11,14-tetraenoate + H2O -> (6Z,8E,10E,14Z)-(5S,12R)-5,12-dihydroxyicosa-6,8,10,14-tetraenoate
Source tissue: BCBL-1 cell (primary effusion lymphoma); BJAB cell; L-428 cell (classical Hodgkins disease)
Application: medicine (understanding the molecular alterations that influence primary effusion lymphoma development will aid in the identification of novel therapeutic targets, as well as potential risk factors for this desease)
Names used: leukotriene-A4 hydrolase; LTA4H

Helgadottir, A.; Manolescu, A.; Helgason, A.; Thorleifsson, G.; Thorsteinsdottir, U.; Gudbjartsson, D.F.; Gretarsdottir, S.; Magnusson, K.P.; Gudmundsson, G.; Hicks, A.; Jonsson, T.; Grant, S.F.; Sainz, J.; OBrien, S.J.; Sveinbjornsdottir, S.; Valdimarsson, E.M.; Matthiasson, S.E.; Levey, A.I.; Abramson, J.L.; Reilly, M.P.; Vaccarino, V.; Wolfe, M.L.; Gudnason, V.; Quyyumi, A.A.; Topol, E.J.; Rader, D.J.; Thorgeirsson, G.; Gulcher, J.R.; Hakonarson, H.; Kong, A.; Stefansson, K. A variant of the gene encoding leukotriene A4 hydrolase confers ethnicity-specific risk of myocardial infarction (2006), Nat. Genet., 38, 68-74.
Organisms: Homo sapiens
Protein: LTA4H (P09960)
Natural substrates and products: (7E,9E,11Z,14Z)-(5S,6S)-5,6-epoxyicosa-7,9,11,14-tetraenoate + H2O -> (6Z,8E,10E,14Z)-(5S,12R)-5,12-dihydroxyicosa-6,8,10,14-tetraenoate
Source tissue: granulocyte
Application: medicine (findings suggest that agents affecting LTB4 biosynthetic pathway may prove useful for primary or secondary prevention of heart attacks)
Names used: leukotriene-A4 hydrolase; LTA4H

Chiba, Y.; Shimada, A.; Satoh, M.; Saitoh, Y.; Kawamura, N.; Hanai, A.; Keino, H.; Ide, Y.; Shimizu, T.; Hosokawa, M. Sensory system-predominant distribution of leukotriene A4 hydrolase and its colocalization with calretinin in the mouse nervous system (2006), Neuroscience, 141, 917-927.
Organisms: Mus musculus
Natural substrates and products: (7E,9E,11Z,14Z)-(5S,6S)-5,6-epoxyicosa-7,9,11,14-tetraenoate + H2O -> (6Z,8E,10E,14Z)-(5S,12R)-5,12-dihydroxyicosa-6,8,10,14-tetraenoate
Source tissue: brain; cochlea (spiral ganglion cell in the cochlea); ganglion (neurons in the ganglion cell layer); inner hair cell; olfactory glomerulus; olfactory neuron; optic nerve (axon in the optic nerve); outer hair cell; retina (inner plexiform layer of the retina); spinal cord (lamina II of the spinal cord); spinal trigeminal tract; superior colliculus; vestibulocochlear nerve; vomeronasal organ
Names used: leukotriene-A4 hydrolase

Thompson, M.W.; Archer, E.D.; Romer, C.E.; Seipelt, R.L. A conserved tyrosine residue of Saccharomyces cerevisiae leukotriene A4 hydrolase stabilizes the transition state of the peptidase activity (2006), Peptides, 27, 1701-1709.
Organisms: Saccharomyces cerevisiae
Natural substrates and products: (7E,9E,11Z,14Z)-(5S,6S)-5,6-epoxyicosa-7,9,11,14-tetraenoate + H2O -> (6Z,8E,10E,14Z)-(5S,12R)-5,12-dihydroxyicosa-6,8,10,14-tetraenoate (substrate for epoxide hydrolase activity)
Metals and ions: Zn2+
Inhibitors (-): bestatin; puromycin; RB-3014
Ki: 0.000087 mM for RB-3014 (wild-type LTA4H); 0.00074 mM for RB-3014 (mutant Y456F); 0.0027 mM for bestatin (wild-type LTA4H); 0.0037 mM for RB-3014 (mutant Y244F); 0.049 mM for bestatin (mutant Y456F); 0.0765 mM for bestatin (mutant Y244F); 2.37 mM for puromycin (mutant Y244F); 3.16 mM for puromycin (wild-type LTA4H); 3.24 mM for puromycin (mutant Y456F)
Variants: Y244F (leukotriene A4 hydrolase mutant); Y256F (leukotriene A4 hydrolase mutant)
Temperature optimum: 20 °C (activity assay)
Cloning: into the pYES2.1-Topo vector for expression of the recombinant proteins in Saccharomyces cerevisiae 1971
Purification: using metal affinity chromatography, the His tag is removed by digestion with His6-TEV protease
Names used: leukotriene-A4 hydrolase; LTA4H

Qiu, H.; Gabrielsen, A.; Agardh, H.E.; Wan, M.; Wetterholm, A.; Wong, C.H.; Hedin, U.; Swedenborg, J.; Hansson, G.K.; Samuelsson, B.; Paulsson-Berne, G.; Haeggstroem, J.Z. Expression of 5-lipoxygenase and leukotriene A4 hydrolase in human atherosclerotic lesions correlates with symptoms of plaque instability (2006), Proc. Natl. Acad. Sci. USA, 103, 8161-8166.
Organisms: Homo sapiens, Mus musculus
Natural substrates and products: (7E,9E,11Z,14Z)-(5S,6S)-5,6-epoxyicosa-7,9,11,14-tetraenoate + H2O -> (6Z,8E,10E,14Z)-(5S,12R)-5,12-dihydroxyicosa-6,8,10,14-tetraenoate [Mus musculus, Homo sapiens]
Inhibitors (-): aminohydroxamic acid [Homo sapiens, Mus musculus]
Source tissue: aorta (aortic lesion) [Mus musculus, Homo sapiens]; atherosclerotic carotid plaque (carotid atherosclerotic lesion) [Homo sapiens]
Application: medicine (LTA4H appears to be a promising target for development of drugs for prevention and treatment of atherosclerosis and its associated thrombotic complications) [Mus musculus, Homo sapiens]
Names used: leukotriene-A4 hydrolase [Mus musculus, Homo sapiens]; LTA4H [Mus musculus, Homo sapiens]

Haeggstroem, J.Z.; Tholander, F.; Wetterholm, A. Structure and catalytic mechanisms of leukotriene A4 hydrolase (2007), Prostaglandins Other Lipid Mediat., 83, 198-202.
Organisms: Homo sapiens
Natural substrates and products: (7E,9E,11Z,14Z)-(5S,6S)-5,6-epoxyicosa-7,9,11,14-tetraenoate + H2O -> (6Z,8E,10E,14Z)-(5S,12R)-5,12-dihydroxyicosa-6,8,10,14-tetraenoate (substrate for the epoxide hydrolase reaction, in addition LTA4H shows a peptidase activity)
Metals and ions: Zn2+
Inhibitors (-): bestatin
Crystal structure: the structure of LTA4H in complex with the competitive inhibitor is determined
Names used: leukotriene-A4 hydrolase; LTA4H

Ye, B.; Bauman, J.; Chen, M.; Davey, D.; Khim, S.K.; King, B.; Kirkland, T.; Kochanny, M.; Liang, A.; Lentz, D.; May, K.; Mendoza, L.; Phillips, G.; Selchau, V.; Schlyer, S.; Tseng, J.L.; Wei, R.G.; Ye, H.; Parkinson, J.; Guilford, W.J. Synthesis of N-alkyl glycine amides as potent inhibitors of leukotriene A4 hydrolase (2008), Bioorg. Med. Chem. Lett., 18, 3891-3894.
Organisms: Homo sapiens
Substrates and products: leukotriene A4 + H2O -> leukotriene B4
Inhibitors (-): 2-bromo-4-[(methyl[2-oxo-2-[(4-phenoxyphenyl)amino]ethyl]amino)methyl]benzoic acid; 2-fluoro-4-[(methyl[2-oxo-2-[(4-phenoxyphenyl)amino]ethyl]amino)methyl]benzoic acid; 3-fluoro-4-[(methyl[2-oxo-2-[(4-phenoxyphenyl)amino]ethyl]amino)methyl]benzoic acid; 4-([2-[(methyl[2-oxo-2-[(4-phenoxyphenyl)amino]ethyl]amino)methyl]pyrrolidin-1-yl]methyl)benzoic acid; 4-([methyl[2-(methyl[2-oxo-2-[(4-phenoxyphenyl)amino]ethyl]amino)ethyl]amino]methyl)benzoic acid; 4-([methyl[3-([2-oxo-2-[(4-phenoxyphenyl)amino]ethyl]amino)propyl]amino]methyl)benzoic acid; 4-([[2,2-dimethyl-3-(methyl[2-oxo-2-[(4-phenoxyphenyl)amino]ethyl]amino)propyl](methyl)amino]methyl)benzoic acid; 4-([[3-(methyl[2-oxo-2-[(4-phenoxyphenyl)amino]ethyl]amino)propyl]amino]methyl)benzoic acid; 4-([[3-([2-oxo-2-[(4-phenoxyphenyl)amino]ethyl]amino)propyl]amino]methyl)benzoic acid; 4-[(4-[2-oxo-2-[(4-phenoxyphenyl)amino]ethyl]-1,4-diazepan-1-yl)methyl]benzoic acid; 4-[(4-[2-oxo-2-[(4-phenoxyphenyl)amino]ethyl]piperazin-1-yl)methyl]benzoic acid; 4-[(5-[2-oxo-2-[(4-phenoxyphenyl)amino]ethyl]-2,5-diazabicyclo[2.2.1]hept-2-yl)methyl]benzoic acid; 4-[(methyl[2-oxo-2-[(4-phenoxyphenyl)amino]ethyl]amino)methyl]-3-nitrobenzoic acid; 4-[(methyl[2-oxo-2-[(4-phenoxyphenyl)amino]ethyl]amino)methyl]benzoic acid; 4-[(methyl[2-oxo-2-[(4-phenoxyphenyl)amino]ethyl]amino)methyl]cyclohexanecarboxylic acid; 4-[(methyl[[(2R)-1-[2-oxo-2-[(4-phenoxyphenyl)amino]ethyl]piperidin-2-yl]methyl]amino)methyl]benzoic acid; 4-[(methyl[[(2R)-1-[2-oxo-2-[(4-phenoxyphenyl)amino]ethyl]pyrrolidin-2-yl]methyl]amino)methyl]benzoic acid; 4-[(methyl[[(2S)-1-[2-oxo-2-[(4-phenoxyphenyl)amino]ethyl]piperidin-2-yl]methyl]amino)methyl]benzoic acid; 4-[(methyl[[(2S)-1-[2-oxo-2-[(4-phenoxyphenyl)amino]ethyl]pyrrolidin-2-yl]methyl]amino)methyl]benzoic acid; 4-[2-(methyl[2-oxo-2-[(4-phenoxyphenyl)amino]ethyl]amino)ethyl]benzoic acid; 4-[[(3-[[2-([4-[(2R)-2-hydroxy-2-phenylethoxy]phenyl]amino)-2-oxoethyl](methyl)amino]propyl)(methyl)amino]methyl]benzoic acid; 4-[[(3R)-3-(methyl[2-oxo-2-[(4-phenoxyphenyl)amino]ethyl]amino)pyrrolidin-1-yl]methyl]benzoic acid; 4-[[(3S)-3-(methyl[2-oxo-2-[(4-phenoxyphenyl)amino]ethyl]amino)pyrrolidin-1-yl]methyl]benzoic acid; 4-[[4-(1-[2-oxo-2-[(4-phenoxyphenyl)amino]ethyl]hydrazino)piperidin-1-yl]methyl]benzoic acid; 4-[[4-(methyl[2-oxo-2-[(4-phenoxyphenyl)amino]ethyl]amino)azepan-1-yl]methyl]benzoic acid; 4-[[methyl(1-[2-oxo-2-[(4-phenoxyphenyl)amino]ethyl]azepan-4-yl)amino]methyl]benzoic acid; 4-[[methyl(1-[2-oxo-2-[(4-phenoxyphenyl)amino]ethyl]piperidin-4-yl)amino]methyl]benzoic acid; 4-[[methyl(3-[methyl[2-([4-[4-(1,3-oxazol-2-yl)phenoxy]phenyl]amino)-2-oxoethyl]amino]propyl)amino]methyl]benzoic acid; 4-[[[3-[(2-[[4-(2-fluorophenoxy)phenyl]amino]-2-oxoethyl)(methyl)amino]propyl](methyl)amino]methyl]benzoic acid; 4-[[[3-[(2-[[4-(4-chlorophenoxy)phenyl]amino]-2-oxoethyl)(methyl)amino]propyl](methyl)amino]methyl]benzoic acid; 4-[[[3-[(2-[[4-(4-fluorophenoxy)phenyl]amino]-2-oxoethyl)(methyl)amino]propyl](methyl)amino]methyl]benzoic acid; 4-[[[3-[[2-[(4-benzylphenyl)amino]-2-oxoethyl](methyl)amino]propyl](methyl)amino]methyl]benzoic acid; 5-[(methyl[2-oxo-2-[(4-phenoxyphenyl)amino]ethyl]amino)methyl]furan-2-carboxylic acid; N2-methyl-N-(4-phenoxyphenyl)-N2-[4-(1H-tetrazol-5-yl)benzyl]glycinamide; N2-methyl-N2-[3-[methyl(4-oxobutyl)amino]propyl]-N-(4-phenoxyphenyl)glycinamide; N2-methyl-N2-[4-[methyl(4-oxobutyl)amino]butyl]-N-(4-phenoxyphenyl)glycinamide; N2-[3-(dimethylamino)propyl]-N2-methyl-N-(4-phenoxyphenyl)glycinamide; N2-[3-[benzyl(methyl)amino]propyl]-N2-methyl-N-(4-phenoxyphenyl)glycinamide; N2-[4-[(aminooxy)sulfinyl]benzyl]-N2-methyl-N-(4-phenoxyphenyl)glycinamide
IC50: 0.000003 mM for 4-[2-(methyl[2-oxo-2-[(4-phenoxyphenyl)amino]ethyl]amino)ethyl]benzoic acid; 0.000003 mM for 4-[[[3-[[2-[(4-benzylphenyl)amino]-2-oxoethyl](methyl)amino]propyl](methyl)amino]methyl]benzoic acid; 0.000004 mM for N2-methyl-N-(4-phenoxyphenyl)-N2-[4-(1H-tetrazol-5-yl)benzyl]glycinamide; 0.000005 mM for 4-[[methyl(3-[methyl[2-([4-[4-(1,3-oxazol-2-yl)phenoxy]phenyl]amino)-2-oxoethyl]amino]propyl)amino]methyl]benzoic acid; 0.000006 mM for 2-fluoro-4-[(methyl[2-oxo-2-[(4-phenoxyphenyl)amino]ethyl]amino)methyl]benzoic acid; 0.000006 mM for 4-[(methyl[2-oxo-2-[(4-phenoxyphenyl)amino]ethyl]amino)methyl]benzoic acid; 0.000006 mM for 4-[[[3-[(2-[[4-(4-fluorophenoxy)phenyl]amino]-2-oxoethyl)(methyl)amino]propyl](methyl)amino]methyl]benzoic acid; 0.000007 mM for 4-([2-[(methyl[2-oxo-2-[(4-phenoxyphenyl)amino]ethyl]amino)methyl]pyrrolidin-1-yl]methyl)benzoic acid; 0.000007 mM for 3-fluoro-4-[(methyl[2-oxo-2-[(4-phenoxyphenyl)amino]ethyl]amino)methyl]benzoic acid; 0.000007 mM for 4-([[2,2-dimethyl-3-(methyl[2-oxo-2-[(4-phenoxyphenyl)amino]ethyl]amino)propyl](methyl)amino]methyl)benzoic acid; 0.00001 mM for 2-bromo-4-[(methyl[2-oxo-2-[(4-phenoxyphenyl)amino]ethyl]amino)methyl]benzoic acid; 0.000015 mM for 4-([methyl[2-(methyl[2-oxo-2-[(4-phenoxyphenyl)amino]ethyl]amino)ethyl]amino]methyl)benzoic acid; 0.000015 mM for 4-[(methyl[2-oxo-2-[(4-phenoxyphenyl)amino]ethyl]amino)methyl]-3-nitrobenzoic acid; 0.000016 mM for 4-[(methyl[[(2R)-1-[2-oxo-2-[(4-phenoxyphenyl)amino]ethyl]piperidin-2-yl]methyl]amino)methyl]benzoic acid; 0.000016 mM for 4-[[[3-[(2-[[4-(2-fluorophenoxy)phenyl]amino]-2-oxoethyl)(methyl)amino]propyl](methyl)amino]methyl]benzoic acid; 0.000017 mM for 4-[(methyl[[(2S)-1-[2-oxo-2-[(4-phenoxyphenyl)amino]ethyl]piperidin-2-yl]methyl]amino)methyl]benzoic acid; 0.000017 mM for 4-[(methyl[[(2S)-1-[2-oxo-2-[(4-phenoxyphenyl)amino]ethyl]pyrrolidin-2-yl]methyl]amino)methyl]benzoic acid; 0.000017 mM for 4-[[[3-[(2-[[4-(4-chlorophenoxy)phenyl]amino]-2-oxoethyl)(methyl)amino]propyl](methyl)amino]methyl]benzoic acid; 0.000018 mM for N2-methyl-N2-[4-[methyl(4-oxobutyl)amino]butyl]-N-(4-phenoxyphenyl)glycinamide; 0.000019 mM for 4-([[3-(methyl[2-oxo-2-[(4-phenoxyphenyl)amino]ethyl]amino)propyl]amino]methyl)benzoic acid; 0.000019 mM for 4-[[(3-[[2-([4-[(2R)-2-hydroxy-2-phenylethoxy]phenyl]amino)-2-oxoethyl](methyl)amino]propyl)(methyl)amino]methyl]benzoic acid; 0.000025 mM for 4-[(methyl[2-oxo-2-[(4-phenoxyphenyl)amino]ethyl]amino)methyl]cyclohexanecarboxylic acid; 0.000026 mM for 4-[(methyl[[(2R)-1-[2-oxo-2-[(4-phenoxyphenyl)amino]ethyl]pyrrolidin-2-yl]methyl]amino)methyl]benzoic acid; 0.000028 mM for 5-[(methyl[2-oxo-2-[(4-phenoxyphenyl)amino]ethyl]amino)methyl]furan-2-carboxylic acid; 0.000033 mM for N2-[4-[(aminooxy)sulfinyl]benzyl]-N2-methyl-N-(4-phenoxyphenyl)glycinamide; 0.000044 mM for 4-[(5-[2-oxo-2-[(4-phenoxyphenyl)amino]ethyl]-2,5-diazabicyclo[2.2.1]hept-2-yl)methyl]benzoic acid; 0.000057 mM for 4-[[(3S)-3-(methyl[2-oxo-2-[(4-phenoxyphenyl)amino]ethyl]amino)pyrrolidin-1-yl]methyl]benzoic acid; 0.00006 mM for 4-[[4-(1-[2-oxo-2-[(4-phenoxyphenyl)amino]ethyl]hydrazino)piperidin-1-yl]methyl]benzoic acid; 0.00007 mM for 4-[(4-[2-oxo-2-[(4-phenoxyphenyl)amino]ethyl]-1,4-diazepan-1-yl)methyl]benzoic acid; 0.00009 mM for N2-[3-[benzyl(methyl)amino]propyl]-N2-methyl-N-(4-phenoxyphenyl)glycinamide; 0.0001 mM for 4-([2-[(methyl[2-oxo-2-[(4-phenoxyphenyl)amino]ethyl]amino)methyl]pyrrolidin-1-yl]methyl)benzoic acid; 0.00011 mM for N2-methyl-N2-[3-[methyl(4-oxobutyl)amino]propyl]-N-(4-phenoxyphenyl)glycinamide; 0.00012 mM for 4-[[(3R)-3-(methyl[2-oxo-2-[(4-phenoxyphenyl)amino]ethyl]amino)pyrrolidin-1-yl]methyl]benzoic acid; 0.00014 mM for 4-[[methyl(1-[2-oxo-2-[(4-phenoxyphenyl)amino]ethyl]azepan-4-yl)amino]methyl]benzoic acid; 0.00016 mM for 4-[[4-(methyl[2-oxo-2-[(4-phenoxyphenyl)amino]ethyl]amino)azepan-1-yl]methyl]benzoic acid; 0.00016 mM for N2-[3-(dimethylamino)propyl]-N2-methyl-N-(4-phenoxyphenyl)glycinamide; 0.00033 mM for 4-([methyl[3-([2-oxo-2-[(4-phenoxyphenyl)amino]ethyl]amino)propyl]amino]methyl)benzoic acid
IC50: 0.00037 mM for 4-([[3-([2-oxo-2-[(4-phenoxyphenyl)amino]ethyl]amino)propyl]amino]methyl)benzoic acid; 0.00049 mM for 4-[[methyl(1-[2-oxo-2-[(4-phenoxyphenyl)amino]ethyl]piperidin-4-yl)amino]methyl]benzoic acid; 0.001 mM for 4-[(4-[2-oxo-2-[(4-phenoxyphenyl)amino]ethyl]piperazin-1-yl)methyl]benzoic acid
Names used: leukotriene A4 hydrolase; LTA4-h

Khim, S.K.; Bauman, J.; Evans, J.; Freeman, B.; King, B.; Kirkland, T.; Kochanny, M.; Lentz, D.; Liang, A.; Mendoza, L.; Phillips, G.; Tseng, J.L.; Wei, R.G.; Ye, H.; Yu, L.; Parkinson, J.; Guilford, W.J. Discovery of novel and potent aryl diamines as leukotriene A4 hydrolase inhibitors (2008), Bioorg. Med. Chem. Lett., 18, 3895-3898.
Organisms: Homo sapiens
Substrates and products: leukotriene A4 + H2O -> leukotriene B4
Inhibitors (-): 4-([(1R,5S)-3-[(4-benzylphenyl)amino]-8-azabicyclo[3.2.1]oct-8-yl]methyl)benzoic acid; 4-([(1R,5S)-3-[(4-phenoxyphenyl)amino]-8-azabicyclo[3.2.1]oct-8-yl]methyl)benzoic acid; 4-([4-[([4-[4-(1,3-oxazol-2-yl)phenoxy]phenyl]amino)methyl]piperidin-1-yl]methyl)benzoic acid; 4-([methyl[2-([4-[4-(1,3-oxazol-2-yl)phenoxy]phenyl]amino)ethyl]amino]methyl)benzoic acid; 4-([methyl[3-([4-[4-(1,3-oxazol-2-yl)phenoxy]phenyl]amino)propyl]amino]methyl)benzoic acid; 4-([methyl[4-([4-[4-(1,3-oxazol-2-yl)phenoxy]phenyl]amino)cyclohexyl]amino]methyl)benzoic acid; 4-([[4-([4-[4-(1,3-oxazol-2-yl)phenoxy]phenyl]amino)cyclohexyl]amino]methyl)benzoic acid; 4-[2-[(1R,5S)-3-([4-[4-(1,3-oxazol-2-yl)phenoxy]phenyl]amino)-8-azabicyclo[3.2.1]oct-8-yl]ethyl]benzoic acid; 4-[2-[3-([4-[4-(1,3-oxazol-2-yl)phenoxy]phenyl]amino)piperidin-1-yl]ethyl]benzoic acid; 4-[2-[4-([4-[4-(1,3-oxazol-2-yl)phenoxy]phenyl]amino)piperidin-1-yl]ethyl]benzoic acid; 4-[[(1R,5S)-3-([4-[4-(1,3-oxazol-2-yl)phenoxy]phenyl]amino)-8-azabicyclo[3.2.1]oct-8-yl]methyl]benzoic acid; 4-[[(1R,5S)-3-([4-[4-(1,3-thiazol-2-yl)phenoxy]phenyl]amino)-8-azabicyclo[3.2.1]oct-8-yl]methyl]benzoic acid; 4-[[(1R,5S)-3-([4-[4-(1H-pyrrol-1-yl)phenoxy]phenyl]amino)-8-azabicyclo[3.2.1]oct-8-yl]methyl]benzoic acid; 4-[[(1R,5S)-3-([4-[4-(trifluoromethyl)phenoxy]phenyl]amino)-8-azabicyclo[3.2.1]oct-8-yl]methyl]benzoic acid; 4-[[(1R,5S)-3-[[4-(1,3-benzothiazol-2-yloxy)phenyl]amino]-8-azabicyclo[3.2.1]oct-8-yl]methyl]benzoic acid; 4-[[(1R,5S)-3-[[4-(2-chlorophenoxy)phenyl]amino]-8-azabicyclo[3.2.1]oct-8-yl]methyl]benzoic acid; 4-[[(1R,5S)-3-[[4-(2-fluorophenoxy)phenyl]amino]-8-azabicyclo[3.2.1]oct-8-yl]methyl]benzoic acid; 4-[[(1R,5S)-3-[[4-(4-chlorophenoxy)phenyl]amino]-8-azabicyclo[3.2.1]oct-8-yl]methyl]benzoic acid; 4-[[(1R,5S)-3-[[4-(4-fluorophenoxy)phenyl]amino]-8-azabicyclo[3.2.1]oct-8-yl]methyl]benzoic acid; 4-[[(1R,5S)-3-[[4-(4-methoxyphenoxy)phenyl]amino]-8-azabicyclo[3.2.1]oct-8-yl]methyl]benzoic acid; 4-[[(1R,5S)-3-[[4-(benzyloxy)phenyl]amino]-8-azabicyclo[3.2.1]oct-8-yl]methyl]benzoic acid; 4-[[(1R,5S)-3-[[4-(biphenyl-4-yloxy)phenyl]amino]-8-azabicyclo[3.2.1]oct-8-yl]methyl]benzoic acid; 4-[[(1R,5S)-3-[[4-(pyridin-4-ylmethyl)phenyl]amino]-8-azabicyclo[3.2.1]oct-8-yl]methyl]benzoic acid; 4-[[3-([4-[4-(1,3-oxazol-2-yl)phenoxy]phenyl]amino)piperidin-1-yl]methyl]benzoic acid; 4-[[3-([4-[4-(1,3-oxazol-2-yl)phenoxy]phenyl]amino)pyrrolidin-1-yl]methyl]benzoic acid; 4-[[4-([4-[4-(1,3-oxazol-2-yl)phenoxy]phenyl]amino)azepan-1-yl]methyl]benzoic acid; 4-[[4-([4-[4-(1,3-oxazol-2-yl)phenoxy]phenyl]amino)piperidin-1-yl]methyl]benzoic acid
IC50: 0.000001 mM for 4-[2-[(1R,5S)-3-([4-[4-(1,3-oxazol-2-yl)phenoxy]phenyl]amino)-8-azabicyclo[3.2.1]oct-8-yl]ethyl]benzoic acid; 0.000002 mM for 4-[2-[3-([4-[4-(1,3-oxazol-2-yl)phenoxy]phenyl]amino)piperidin-1-yl]ethyl]benzoic acid; 0.000003 mM for 4-([(1R,5S)-3-[(4-benzylphenyl)amino]-8-azabicyclo[3.2.1]oct-8-yl]methyl)benzoic acid; 0.000003 mM for 4-([methyl[3-([4-[4-(1,3-oxazol-2-yl)phenoxy]phenyl]amino)propyl]amino]methyl)benzoic acid; 0.000003 mM for 4-[2-[4-([4-[4-(1,3-oxazol-2-yl)phenoxy]phenyl]amino)piperidin-1-yl]ethyl]benzoic acid; 0.000004 mM for 4-[[(1R,5S)-3-([4-[4-(1H-pyrrol-1-yl)phenoxy]phenyl]amino)-8-azabicyclo[3.2.1]oct-8-yl]methyl]benzoic acid; 0.000005 mM for 4-([4-[([4-[4-(1,3-oxazol-2-yl)phenoxy]phenyl]amino)methyl]piperidin-1-yl]methyl)benzoic acid; 0.000005 mM for 4-[[(1R,5S)-3-([4-[4-(1,3-oxazol-2-yl)phenoxy]phenyl]amino)-8-azabicyclo[3.2.1]oct-8-yl]methyl]benzoic acid; 0.000005 mM for 4-[[(1R,5S)-3-[[4-(biphenyl-4-yloxy)phenyl]amino]-8-azabicyclo[3.2.1]oct-8-yl]methyl]benzoic acid; 0.000006 mM for 4-[[(1R,5S)-3-[[4-(2-fluorophenoxy)phenyl]amino]-8-azabicyclo[3.2.1]oct-8-yl]methyl]benzoic acid; 0.000006 mM for 4-[[(1R,5S)-3-[[4-(4-chlorophenoxy)phenyl]amino]-8-azabicyclo[3.2.1]oct-8-yl]methyl]benzoic acid; 0.000007 mM for 4-[[3-([4-[4-(1,3-oxazol-2-yl)phenoxy]phenyl]amino)pyrrolidin-1-yl]methyl]benzoic acid; 0.000008 mM for 4-[[(1R,5S)-3-([4-[4-(1,3-thiazol-2-yl)phenoxy]phenyl]amino)-8-azabicyclo[3.2.1]oct-8-yl]methyl]benzoic acid; 0.000009 mM for 4-([methyl[4-([4-[4-(1,3-oxazol-2-yl)phenoxy]phenyl]amino)cyclohexyl]amino]methyl)benzoic acid; 0.000009 mM for 4-[[(1R,5S)-3-[[4-(1,3-benzothiazol-2-yloxy)phenyl]amino]-8-azabicyclo[3.2.1]oct-8-yl]methyl]benzoic acid; 0.000011 mM for 4-([[4-([4-[4-(1,3-oxazol-2-yl)phenoxy]phenyl]amino)cyclohexyl]amino]methyl)benzoic acid; 0.000013 mM for 4-[[(1R,5S)-3-([4-[4-(trifluoromethyl)phenoxy]phenyl]amino)-8-azabicyclo[3.2.1]oct-8-yl]methyl]benzoic acid; 0.000014 mM for 4-([(1R,5S)-3-[(4-phenoxyphenyl)amino]-8-azabicyclo[3.2.1]oct-8-yl]methyl)benzoic acid; 0.000015 mM for 4-[[4-([4-[4-(1,3-oxazol-2-yl)phenoxy]phenyl]amino)azepan-1-yl]methyl]benzoic acid; 0.000023 mM for 4-[[(1R,5S)-3-[[4-(4-methoxyphenoxy)phenyl]amino]-8-azabicyclo[3.2.1]oct-8-yl]methyl]benzoic acid; 0.00003 mM for 4-[[4-([4-[4-(1,3-oxazol-2-yl)phenoxy]phenyl]amino)piperidin-1-yl]methyl]benzoic acid; 0.00004 mM for 4-[[(1R,5S)-3-[[4-(4-fluorophenoxy)phenyl]amino]-8-azabicyclo[3.2.1]oct-8-yl]methyl]benzoic acid; 0.000047 mM for 4-[[(1R,5S)-3-[[4-(benzyloxy)phenyl]amino]-8-azabicyclo[3.2.1]oct-8-yl]methyl]benzoic acid; 0.00006 mM for 4-[[3-([4-[4-(1,3-oxazol-2-yl)phenoxy]phenyl]amino)piperidin-1-yl]methyl]benzoic acid; 0.000075 mM for 4-[[(1R,5S)-3-[[4-(pyridin-4-ylmethyl)phenyl]amino]-8-azabicyclo[3.2.1]oct-8-yl]methyl]benzoic acid; 0.00013 mM for 4-([methyl[2-([4-[4-(1,3-oxazol-2-yl)phenoxy]phenyl]amino)ethyl]amino]methyl)benzoic acid; 0.00032 mM for 4-[[(1R,5S)-3-[[4-(2-chlorophenoxy)phenyl]amino]-8-azabicyclo[3.2.1]oct-8-yl]methyl]benzoic acid
Source tissue: blood
Names used: leukotriene A4 hydrolase; LTA4-h

Enomoto, H.; Morikawa, Y.; Miyake, Y.; Tsuji, F.; Mizuchi, M.; Suhara, H.; Fujimura, K.; Horiuchi, M.; Ban, M. Synthesis and biological evaluation of N-mercaptoacylproline and N-mercaptoacylthiazolidine-4-carboxylic acid derivatives as leukotriene A4 hydrolase inhibitors (2008), Bioorg. Med. Chem. Lett., 18, 4529-4532.
Organisms: Homo sapiens
Substrates and products: leukotriene A4 + H2O -> leukotriene B4
Inhibitors (-): (2S)-1-[(2R)-2-methyl-3-sulfanylpropanoyl]pyrrolidine-2-carboxylic acid (5% inhibition at 1 mM); (2S)-1-[(2R)-2-sulfanylpropanoyl]pyrrolidine-2-carboxylic acid; (2S,4R)-3-(2-methyl-3-sulfanylpropanoyl)-2-naphthalen-1-yl-1,3-thiazolidine-4-carboxylic acid (58% inhibition at 1 mM); (2S,4S)-1-[(2S)-2-methyl-3-sulfanylpropanoyl]-4-[(2-phenylethyl)sulfanyl]pyrrolidine-2-carboxylic acid; (2S,4S)-1-[(2S)-2-methyl-3-sulfanylpropanoyl]-4-[(3-phenylpropyl)sulfanyl]pyrrolidine-2-carboxylic acid; (2S,4S)-1-[(2S)-2-methyl-3-sulfanylpropanoyl]-4-[(naphthalen-1-ylmethyl)sulfanyl]pyrrolidine-2-carboxylic acid; (2S,4S)-1-[(2S)-2-methyl-3-sulfanylpropanoyl]-4-[(naphthalen-2-ylmethyl)sulfanyl]pyrrolidine-2-carboxylic acid; (2S,4S)-4-(benzylsulfanyl)-1-[(2S)-2-methyl-3-sulfanylpropanoyl]pyrrolidine-2-carboxylic acid; (2S,4S)-4-[(2-methylbenzyl)sulfanyl]-1-[(2S)-2-methyl-3-sulfanylpropanoyl]pyrrolidine-2-carboxylic acid; (2S,4S)-4-[(3-methylbenzyl)sulfanyl]-1-[(2S)-2-methyl-3-sulfanylpropanoyl]pyrrolidine-2-carboxylic acid; (2S,4S)-4-[[4-(methylsulfanyl)benzyl]sulfanyl]-1-[(2S)-2-methyl-3-sulfanylpropanoyl]pyrrolidine-2-carboxylic acid; (4R)-2-furan-2-yl-3-[(2S)-2-methyl-3-sulfanylpropanoyl]-1,3-thiazolidine-4-carboxylic acid (36% inhibition at 1 mM); (4R)-3-[(2R)-2-methyl-3-sulfanylpropanoyl]-1,3-thiazolidine-4-carboxylic acid (18% inhibition at 1 mM); (4R)-3-[(2S)-2-methyl-3-sulfanylpropanoyl]-1,3-thiazolidine-4-carboxylic acid (58% inhibition at 1 mM); (4R)-3-[(2S)-2-methyl-3-sulfanylpropanoyl]-2-pyridin-4-yl-1,3-thiazolidine-4-carboxylic acid (25% inhibition at 1 mM); (4R)-3-[(2S)-2-methyl-3-sulfanylpropanoyl]-2-thiophen-2-yl-1,3-thiazolidine-4-carboxylic acid (14% inhibition at 1 mM); (4R)-4-[[4-(1-methylethyl)benzyl]sulfanyl]-1-[(2S)-2-methyl-3-sulfanylpropanoyl]-L-proline; (4R)-N-mercaptoacylthiazolidine-4-carboxylic acid; (4S)-4-([2-[4-(1-methylethyl)phenyl]ethyl]sulfanyl)-1-[(2S)-2-methyl-3-sulfanylpropanoyl]-L-proline; (4S)-4-([3-[4-(1-methylethyl)phenyl]propyl]sulfanyl)-1-[(2S)-2-methyl-3-sulfanylpropanoyl]-L-proline; (4S)-4-[(4-cyclohexylbenzyl)sulfanyl]-1-[(2S)-2-methyl-3-sulfanylpropanoyl]-L-proline; (4S)-4-[(4-tert-butylbenzyl)sulfanyl]-1-[(2S)-2-methyl-3-sulfanylpropanoyl]-L-proline; (4S)-4-[[4-(1-methylethyl)benzyl]sulfanyl]-1-[(2S)-2-methyl-3-sulfanylpropanoyl]-L-proline; captopril (59% inhibition at 1 mM); N-mercaptoacyl-L-proline
IC50: 0.000031 mM for (4S)-4-[(4-tert-butylbenzyl)sulfanyl]-1-[(2S)-2-methyl-3-sulfanylpropanoyl]-L-proline; 0.000034 mM for (4S)-4-[(4-cyclohexylbenzyl)sulfanyl]-1-[(2S)-2-methyl-3-sulfanylpropanoyl]-L-proline; 0.000052 mM for (4S)-4-[[4-(1-methylethyl)benzyl]sulfanyl]-1-[(2S)-2-methyl-3-sulfanylpropanoyl]-L-proline; 0.00012 mM for (2S,4S)-4-[[4-(methylsulfanyl)benzyl]sulfanyl]-1-[(2S)-2-methyl-3-sulfanylpropanoyl]pyrrolidine-2-carboxylic acid; 0.00029 mM for (4R)-4-[[4-(1-methylethyl)benzyl]sulfanyl]-1-[(2S)-2-methyl-3-sulfanylpropanoyl]-L-proline; 0.00079 mM for (4S)-4-([2-[4-(1-methylethyl)phenyl]ethyl]sulfanyl)-1-[(2S)-2-methyl-3-sulfanylpropanoyl]-L-proline; 0.00084 mM for (2S,4S)-4-[(2-methylbenzyl)sulfanyl]-1-[(2S)-2-methyl-3-sulfanylpropanoyl]pyrrolidine-2-carboxylic acid; 0.0011 mM for (2S,4S)-1-[(2S)-2-methyl-3-sulfanylpropanoyl]-4-[(3-phenylpropyl)sulfanyl]pyrrolidine-2-carboxylic acid; 0.0011 mM for (2S,4S)-1-[(2S)-2-methyl-3-sulfanylpropanoyl]-4-[(naphthalen-2-ylmethyl)sulfanyl]pyrrolidine-2-carboxylic acid; 0.0027 mM for (4S)-4-([3-[4-(1-methylethyl)phenyl]propyl]sulfanyl)-1-[(2S)-2-methyl-3-sulfanylpropanoyl]-L-proline; 0.0036 mM for (2S,4S)-4-(benzylsulfanyl)-1-[(2S)-2-methyl-3-sulfanylpropanoyl]pyrrolidine-2-carboxylic acid; 0.0051 mM for (2S,4S)-1-[(2S)-2-methyl-3-sulfanylpropanoyl]-4-[(2-phenylethyl)sulfanyl]pyrrolidine-2-carboxylic acid; 0.0092 mM for (2S,4S)-1-[(2S)-2-methyl-3-sulfanylpropanoyl]-4-[(naphthalen-1-ylmethyl)sulfanyl]pyrrolidine-2-carboxylic acid; 0.01 mM for (2S,4S)-4-[(3-methylbenzyl)sulfanyl]-1-[(2S)-2-methyl-3-sulfanylpropanoyl]pyrrolidine-2-carboxylic acid (IC50 above 0.01 mM)
Localisation: cytosol; nucleus
Names used: leukotriene A4 hydrolase; LTA4 hydrolase

Enomoto, H.; Morikawa, Y.; Miyake, Y.; Tsuji, F.; Mizuchi, M.; Suhara, H.; Fujimura, K.; Horiuchi, M.; Ban, M. Synthesis and biological evaluation of N-mercaptoacylcysteine derivatives as leukotriene A4 hydrolase inhibitors (2009), Bioorg. Med. Chem. Lett., 19, 442-446.
Organisms: Homo sapiens
Substrates and products: leukotriene A4 + H2O -> leukotriene B4
Inhibitors (-): (2R)-2-[[(2S)-2-methyl-3-sulfanylpropanoyl]amino]-3-[(4-nitrobenzyl)sulfanyl]propanoic acid; (2R)-2-[[(2S)-2-methyl-3-sulfanylpropanoyl]amino]-3-[(4-phenoxybenzyl)sulfanyl]propanoic acid; (2R)-2-[[(2S)-2-methyl-3-sulfanylpropanoyl]amino]-3-[(4-propylbenzyl)sulfanyl]propanoic acid; (2R)-2-[[(2S)-2-methyl-3-sulfanylpropanoyl]amino]-3-[[4-(trifluoromethoxy)benzyl]sulfanyl]propanoic acid; (2R)-2-[[(2S)-2-methyl-3-sulfanylpropanoyl]amino]-3-[[4-(trifluoromethyl)benzyl]sulfanyl]propanoic acid; (2R)-3-(benzylsulfanyl)-2-[[(2S)-2-methyl-3-sulfanylpropanoyl]amino]propanoic acid; (2R)-3-[(4-bromobenzyl)sulfanyl]-2-[[(2S)-2-methyl-3-sulfanylpropanoyl]amino]propanoic acid; (2R)-3-[(4-chlorobenzyl)sulfanyl]-2-[[(2S)-2-methyl-3-sulfanylpropanoyl]amino]propanoic acid; (2R)-3-[(4-cyanobenzyl)sulfanyl]-2-[[(2S)-2-methyl-3-sulfanylpropanoyl]amino]propanoic acid; (2R)-3-[(4-ethoxybenzyl)sulfanyl]-2-[[(2S)-2-methyl-3-sulfanylpropanoyl]amino]propanoic acid; (2R)-3-[(4-ethylbenzyl)sulfanyl]-2-[[(2S)-2-methyl-3-sulfanylpropanoyl]amino]propanoic acid; (2R)-3-[(4-fluorobenzyl)sulfanyl]-2-[[(2S)-2-methyl-3-sulfanylpropanoyl]amino]propanoic acid; (2R)-3-[(4-iodobenzyl)sulfanyl]-2-[[(2S)-2-methyl-3-sulfanylpropanoyl]amino]propanoic acid; (2R)-3-[(4-methoxybenzyl)sulfanyl]-2-[[(2S)-2-methyl-3-sulfanylpropanoyl]amino]propanoic acid; (2R)-3-[(4-methylbenzyl)sulfanyl]-2-[[(2S)-2-methyl-3-sulfanylpropanoyl]amino]propanoic acid; (2R)-3-[(biphenyl-4-ylmethyl)sulfanyl]-2-[[(2S)-2-methyl-3-sulfanylpropanoyl]amino]propanoic acid; (2R)-3-[[3-(dimethylamino)benzyl]sulfanyl]-2-[[(2S)-2-methyl-3-sulfanylpropanoyl]amino]propanoic acid; (2R)-3-[[4-(1-methylethyl)benzyl]sulfanyl]-2-[[(2S)-2-methyl-3-sulfanylpropanoyl]amino]propanoic acid; (2R)-3-[[4-(dimethylamino)benzyl]sulfanyl]-2-[(3-sulfanylbutanoyl)amino]propanoic acid; (2R)-3-[[4-(dimethylamino)benzyl]sulfanyl]-2-[(3-sulfanylpropanoyl)amino]propanoic acid; (2R)-3-[[4-(dimethylamino)benzyl]sulfanyl]-2-[(4-sulfanylbutanoyl)amino]propanoic acid; (2R)-3-[[4-(dimethylamino)benzyl]sulfanyl]-2-[(sulfanylacetyl)amino]propanoic acid; (2R)-3-[[4-(dimethylamino)benzyl]sulfanyl]-2-[[(2R)-2-methyl-3-sulfanylpropanoyl]amino]propanoic acid; (2R)-3-[[4-(dimethylamino)benzyl]sulfanyl]-2-[[(2R)-2-sulfanylpropanoyl]amino]propanoic acid; (2R)-3-[[4-(dimethylamino)benzyl]sulfanyl]-2-[[(2S)-2-methyl-3-sulfanylpropanoyl]amino]propanoic acid (SA6541); (2R)-3-[[4-(dimethylamino)benzyl]sulfanyl]-2-[[(2S)-2-sulfanylpropanoyl]amino]propanoic acid; (2R)-3-[[4-(methoxysulfinyl)benzyl]sulfanyl]-2-[[(2S)-2-methyl-3-sulfanylpropanoyl]amino]propanoic acid; (2R)-3-[[4-(methylsulfanyl)benzyl]sulfanyl]-2-[[(2S)-2-methyl-3-sulfanylpropanoyl]amino]propanoic acid; (2S)-3-[[4-(dimethylamino)benzyl]sulfanyl]-2-[[(2S)-2-methyl-3-sulfanylpropanoyl]amino]propanoic acid; (2S)-4-[[4-(dimethylamino)benzyl]sulfanyl]-2-[[(2S)-2-methyl-3-sulfanylpropanoyl]amino]butanoic acid; 3-[[4-(1-methylethyl)benzyl]sulfanyl]-N-[(2S)-2-methyl-3-sulfanylpropanoyl]-L-valine; captopril; S-(4-cyclohexylbenzyl)-N-[(2S)-2-methyl-3-sulfanylpropanoyl]-L-cysteine; S-(4-tert-butylbenzyl)-N-[(2S)-2-methyl-3-sulfanylpropanoyl]-L-cysteine; S-[(4-cyclohexylphenyl)(phenyl)methyl]-N-[(2S)-2-methyl-3-sulfanylpropanoyl]-L-cysteine; S-[1-(4-cyclohexylphenyl)-1-methylethyl]-N-[(2S)-2-methyl-3-sulfanylpropanoyl]-L-cysteine; S-[1-methyl-1-[4-(1-methylethyl)phenyl]ethyl]-N-[(2S)-2-methyl-3-sulfanylpropanoyl]-L-cysteine; S-[1-[4-(1-methylethyl)phenyl]butyl]-N-[(2S)-2-methyl-3-sulfanylpropanoyl]-L-cysteine; S-[1-[4-(1-methylethyl)phenyl]ethyl]-N-[(2S)-2-methyl-3-sulfanylpropanoyl]-L-cysteine; S-[1-[4-(1-methylethyl)phenyl]pentyl]-N-[(2S)-2-methyl-3-sulfanylpropanoyl]-L-cysteine; S-[1-[4-(1-methylethyl)phenyl]propyl]-N-[(2S)-2-methyl-3-sulfanylpropanoyl]-L-cysteine; S-[2-methyl-1-[4-(1-methylethyl)phenyl]propyl]-N-[(2S)-2-methyl-3-sulfanylpropanoyl]-L-cysteine; S-[4-(diethylamino)benzyl]-N-[(2S)-2-methyl-3-sulfanylpropanoyl]-L-cysteine; S-[[4-(1-methylethyl)phenyl](phenyl)methyl]-N-[(2S)-2-methyl-3-sulfanylpropanoyl]-L-cysteine
IC50: 0.000015 mM for (2R)-3-[(4-iodobenzyl)sulfanyl]-2-[[(2S)-2-methyl-3-sulfanylpropanoyl]amino]propanoic acid; 0.000024 mM for S-(4-tert-butylbenzyl)-N-[(2S)-2-methyl-3-sulfanylpropanoyl]-L-cysteine; 0.000046 mM for (2R)-3-[[4-(methylsulfanyl)benzyl]sulfanyl]-2-[[(2S)-2-methyl-3-sulfanylpropanoyl]amino]propanoic acid; 0.000055 mM for S-[1-(4-cyclohexylphenyl)-1-methylethyl]-N-[(2S)-2-methyl-3-sulfanylpropanoyl]-L-cysteine; 0.000055 mM for S-[1-[4-(1-methylethyl)phenyl]ethyl]-N-[(2S)-2-methyl-3-sulfanylpropanoyl]-L-cysteine; 0.000067 mM for S-[1-[4-(1-methylethyl)phenyl]propyl]-N-[(2S)-2-methyl-3-sulfanylpropanoyl]-L-cysteine; 0.000072 mM for (2R)-2-[[(2S)-2-methyl-3-sulfanylpropanoyl]amino]-3-[(4-propylbenzyl)sulfanyl]propanoic acid; 0.000079 mM for S-(4-cyclohexylbenzyl)-N-[(2S)-2-methyl-3-sulfanylpropanoyl]-L-cysteine; 0.000079 mM for S-[1-methyl-1-[4-(1-methylethyl)phenyl]ethyl]-N-[(2S)-2-methyl-3-sulfanylpropanoyl]-L-cysteine; 0.000091 mM for S-[[4-(1-methylethyl)phenyl](phenyl)methyl]-N-[(2S)-2-methyl-3-sulfanylpropanoyl]-L-cysteine; 0.00014 mM for (2R)-2-[[(2S)-2-methyl-3-sulfanylpropanoyl]amino]-3-[[4-(trifluoromethyl)benzyl]sulfanyl]propanoic acid; 0.00016 mM for (2R)-3-[[4-(methoxysulfinyl)benzyl]sulfanyl]-2-[[(2S)-2-methyl-3-sulfanylpropanoyl]amino]propanoic acid; 0.00018 mM for S-[1-[4-(1-methylethyl)phenyl]butyl]-N-[(2S)-2-methyl-3-sulfanylpropanoyl]-L-cysteine; 0.0002 mM for (2R)-3-[[4-(1-methylethyl)benzyl]sulfanyl]-2-[[(2S)-2-methyl-3-sulfanylpropanoyl]amino]propanoic acid; 0.00021 mM for S-[(4-cyclohexylphenyl)(phenyl)methyl]-N-[(2S)-2-methyl-3-sulfanylpropanoyl]-L-cysteine; 0.00027 mM for (2R)-3-[[4-(dimethylamino)benzyl]sulfanyl]-2-[[(2S)-2-methyl-3-sulfanylpropanoyl]amino]propanoic acid; 0.00028 mM for (2R)-3-[(4-ethylbenzyl)sulfanyl]-2-[[(2S)-2-methyl-3-sulfanylpropanoyl]amino]propanoic acid; 0.0004 mM for (2R)-2-[[(2S)-2-methyl-3-sulfanylpropanoyl]amino]-3-[[4-(trifluoromethoxy)benzyl]sulfanyl]propanoic acid; 0.00047 mM for (2R)-3-[[4-(dimethylamino)benzyl]sulfanyl]-2-[(sulfanylacetyl)amino]propanoic acid; 0.00051 mM for S-[1-[4-(1-methylethyl)phenyl]pentyl]-N-[(2S)-2-methyl-3-sulfanylpropanoyl]-L-cysteine; 0.00052 mM for S-[2-methyl-1-[4-(1-methylethyl)phenyl]propyl]-N-[(2S)-2-methyl-3-sulfanylpropanoyl]-L-cysteine; 0.00053 mM for (2R)-3-[(4-cyanobenzyl)sulfanyl]-2-[[(2S)-2-methyl-3-sulfanylpropanoyl]amino]propanoic acid; 0.0006 mM for (2R)-3-[(biphenyl-4-ylmethyl)sulfanyl]-2-[[(2S)-2-methyl-3-sulfanylpropanoyl]amino]propanoic acid; 0.00061 mM for (2R)-3-[(4-bromobenzyl)sulfanyl]-2-[[(2S)-2-methyl-3-sulfanylpropanoyl]amino]propanoic acid; 0.00064 mM for (2R)-3-[(4-ethoxybenzyl)sulfanyl]-2-[[(2S)-2-methyl-3-sulfanylpropanoyl]amino]propanoic acid; 0.0009 mM for S-[4-(diethylamino)benzyl]-N-[(2S)-2-methyl-3-sulfanylpropanoyl]-L-cysteine; 0.0015 mM for (2R)-3-[[4-(dimethylamino)benzyl]sulfanyl]-2-[[(2R)-2-methyl-3-sulfanylpropanoyl]amino]propanoic acid; 0.0017 mM for (2R)-2-[[(2S)-2-methyl-3-sulfanylpropanoyl]amino]-3-[(4-phenoxybenzyl)sulfanyl]propanoic acid; 0.0017 mM for (2R)-3-[(4-chlorobenzyl)sulfanyl]-2-[[(2S)-2-methyl-3-sulfanylpropanoyl]amino]propanoic acid; 0.0024 mM for (2R)-3-[(4-methoxybenzyl)sulfanyl]-2-[[(2S)-2-methyl-3-sulfanylpropanoyl]amino]propanoic acid; 0.0049 mM for (2R)-2-[[(2S)-2-methyl-3-sulfanylpropanoyl]amino]-3-[(4-nitrobenzyl)sulfanyl]propanoic acid; 0.0072 mM for (2R)-3-[(4-methylbenzyl)sulfanyl]-2-[[(2S)-2-methyl-3-sulfanylpropanoyl]amino]propanoic acid; 0.0074 mM for (2R)-3-[[4-(dimethylamino)benzyl]sulfanyl]-2-[(3-sulfanylbutanoyl)amino]propanoic acid; 0.01 mM for (2R)-3-[[4-(dimethylamino)benzyl]sulfanyl]-2-[(3-sulfanylpropanoyl)amino]propanoic acid (IC50 above 0.01 mM); 0.01 mM for (2R)-3-(benzylsulfanyl)-2-[[(2S)-2-methyl-3-sulfanylpropanoyl]amino]propanoic acid (IC50 above 0.01 mM); 0.01 mM for (2R)-3-[(4-fluorobenzyl)sulfanyl]-2-[[(2S)-2-methyl-3-sulfanylpropanoyl]amino]propanoic acid (IC50 above 0.01 mM); 0.01 mM for (2R)-3-[[3-(dimethylamino)benzyl]sulfanyl]-2-[[(2S)-2-methyl-3-sulfanylpropanoyl]amino]propanoic acid (IC50 above 0.01 mM)
IC50: 0.01 mM for (2R)-3-[[4-(dimethylamino)benzyl]sulfanyl]-2-[(4-sulfanylbutanoyl)amino]propanoic acid (IC50 above 0.01 mM); 0.01 mM for (2S)-3-[[4-(dimethylamino)benzyl]sulfanyl]-2-[[(2S)-2-methyl-3-sulfanylpropanoyl]amino]propanoic acid (IC50 above 0.01 mM); 0.01 mM for (2S)-4-[[4-(dimethylamino)benzyl]sulfanyl]-2-[[(2S)-2-methyl-3-sulfanylpropanoyl]amino]butanoic acid (IC50 above 0.01 mM); 0.01 mM for 3-[[4-(1-methylethyl)benzyl]sulfanyl]-N-[(2S)-2-methyl-3-sulfanylpropanoyl]-L-valine (IC50 above 0.01 mM); 0.01 mM for (2R)-3-[[4-(dimethylamino)benzyl]sulfanyl]-2-[[(2S)-2-sulfanylpropanoyl]amino]propanoic acid (IC50 above 0.01 mM); 0.01 mM for (2R)-3-[[4-(dimethylamino)benzyl]sulfanyl]-2-[[(2R)-2-sulfanylpropanoyl]amino]propanoic acid (IC50 above 0.01 mM); 0.63 mM for captopril
Names used: leukotriene A4 hydrolase; LTA4 hydrolase; LTA4H